MntR - Streptococcaceae
Streptococcaceae, RegPrecise 3

Biological process: Manganese homeostasis
Effector: Manganese ion, (Mn2+)
Regulator family: DtxR
Regulator type: Transcription factor
Regulation mode: repressor
Genomes: Streptococcus pyogenes M1 GAS (5 genes); Streptococcus pneumoniae TIGR4 (4 genes); Streptococcus agalactiae 2603V/R (10 genes); Streptococcus mutans UA159 (3 genes); Streptococcus uberis 0140J (6 genes); Lactococcus lactis subsp. cremoris SK11 (1 genes); Lactococcus lactis subsp. lactis Il1403 (4 genes); Streptococcus mitis B6 (5 genes); Streptococcus sanguinis SK36 (3 genes); Streptococcus suis 05ZYH33 (2 genes); Streptococcus gordonii str. Challis substr. CH1 (3 genes); Streptococcus dysgalactiae subsp. equisimilis GGS_124 (5 genes); Streptococcus equi subsp. zooepidemicus MGCS10565 (9 genes); Streptococcus gallolyticus UCN34 (4 genes)
Most common sites: AAAATTAACTTGACTTAATTTT, ATAATTAATATATCTTAAAGAT, CTAAATTACTTGACTTATTTAT, TTAATTAAGTTTAGTTAATTAT, ATAATTAACTAAACTTAATTAA, TAAATTAACTAATGTTAATTTT

Regulated gene orthologs, most conserved first:
- mntA (Manganese ABC transporter, substrate-binding protein): 12 of 14 genomes (SPy0453, SP_1650, SAG1533, SMU.184, SUB0473, L148957, smi_0634, SSA_0260, SGO_1802, SDEG_0488, Sez_1469, GALLO_2047)
- mntB (Manganese ABC transporter, ATP-binding protein): 12 of 14 genomes (SPy0454, SP_1648, SAG1532, SMU.182, SUB0474, L150744, smi_0636, SSA_0262, SGO_1800, SDEG_0489, Sez_1468, GALLO_2046)
- mntC (Manganese ABC transporter, permease protein): 12 of 14 genomes (SPy0456, SP_1649, SAG1531, SMU.183, SUB0475, L149891, smi_0635, SSA_0261, SGO_1801, SDEG_0490, Sez_1467, GALLO_2045)
- mntR (Manganese homeostasis transcriptional regulator MntR, DtxR family): 7 of 14 genomes (SPy0450, SAG1534, SUBp03, LACR_1369, L84767, SDEG_0487, Sez_1470)
- SPy1434 (Predicted cation transporting ATPase (EC 3.6.3.3)): 4 of 14 genomes (SPy1434, SUB1266, SSU05_0309, SDEG_1473)
- prtA (C5a peptidase precursor (EC 3.4.21.-)): 4 of 14 genomes (SP_0641, SUB0826, smi_0705, SSU05_1982)
- mntH (Manganese transport protein MntH): 3 of 14 genomes (SAG0745, smi_1232, GALLO_0590)
- nikA (Nickel ABC transporter, substrate-binding protein): 2 of 14 genomes (SAG1518, Sez_1456)
- nikB (Nickel ABC transporter, permease protein 1): 2 of 14 genomes (SAG1517, Sez_1455)
- nikC (Nickel ABC transporter, permease protein 2): 2 of 14 genomes (SAG1516, Sez_1454)
- nikD (Nickel ABC transporter, ATP-binding protein 1): 2 of 14 genomes (SAG1515, Sez_1453)
- nikE (Nickel ABC transporter, ATP-binding protein 2): 2 of 14 genomes (SAG1514, Sez_1452)
